Fancc: innate immunity interactions
Curated in InnateDB. Organism: Mus musculus.

Fancc physically associates with Gstp1 (physical association). pull down, lymphocyte, bone marrow cell line, PMID 11433346